Grb7-Elavl1-Tia1 complex
Mus musculus, CORUM

Two key players in SG (stress granules) formation are reported, Grb7 and FAK, whose signal transduction pathway constitutes the first identified cell-autonomous process when cells encounter stress and when the stress is terminated.This process is initiated by the recruitment of hypophosphorylated Grb7 by Hu antigen R (HuR) to SGs, which stabilizes TIA-1 aggregates when cells are under stress; upon termination of stress, FAK is activated, which subsequently phosphorylates Grb7. The phosphorylated Grb7 then leaves HuR, as well as other SG components, thereby disrupting SGs. Complex formation of endogenousGrb7 with TIA-1/HuR was validated in a co-immunoprecipitation experiment.

Synonyms: Grb7-HuR-Tia1 complex
Functions: response to stress; stress granule assembly; stress granule disassembly
Cell line: mouse embryonal carcinoma cell line P19
Purification: coimmunoprecipitation
Reference: PMID 18273060

Subunits (3):
- Elavl1 (ELAV like RNA binding protein 1): ELAV-like protein 1
- Grb7 (growth factor receptor bound protein 7): Growth factor receptor-bound protein 7
- Tia1 (cytotoxic granule-associated RNA binding protein 1): Nucleolysin TIA-1
